Curated chemical-gene interactions, Comparative Toxicogenomics Database
Organism: Rattus norvegicus

The compound affects the expression of mRNA:
- Abcb1a, Abcc6, Abcg5, Abhd1, Abhd14b, Abhd17a, Acaca, Acadl, Aco1, Aco2, Acot12, Acot4, Adam15, Add1, Adh4, Adtrp, Afm, Agt, Agtr1a, Akr1a1, Akr7a2, Akr7a3, Aldh1a1, Aldh1a7, Aldh2, Alkbh7, Ap2m1, Apcs, Apoa4, Apoh, Apool, Arg1, Arl6ip1, Asgr2, Atf5, Atp5f1e, Atp6ap2, Atp6v1a, Atp6v1f, Baat, Bcl6b, Bltp3b, Bmf, Bnip3, Btf3, C1qbp, C1s, C2cd2, C4bpa, C7, C8b, Ca2, Cadps2, Caprin1, Ca3, Casp3, Cbr1, Cdo1, Cept1, Ces2, Cfi, Chp1, Cisd1, Clcn4, Clpp, Clptm1l, Cmbl, Cmpk1, Copg1, Cops4, Coq3, Cox4i1, Cpn1, Cpq, Crem, Csnk2b, Csrp1, Ctnna1, Cyp2a1, Cyp2b2, Cyp2b3, Cyp2d3, Cyp2d4, Cyp2f4, Cyp2j4, Cyp2t1, Cyp3a23-3a1, Cyp3a9, Cyp4a8, Cyp4f6, Dbi, Dcaf11, Dcxr, Dexi, Dgat1, Dhcr24, Dhrs4, Dhrs7b, Dhx16, Dmac2l, Dnajc3, Dpp4, Dpyd, Ears2, Echs1, Eci2, Eef1g, Ehhadh, Eif4a2, Eif4ebp1, Eif4h, Enc1, Eno1, Enpep, Enpp1, Epcam, Erp29, Esd, Etfb, Faah, Fads2, Fbp1, Fdft1, Fdps, Fdx2, Fmo1, Gamt, Gapdh, Gbe1, Gchfr, Ggh, Gjb1, Gpld1, Gpx1, Gpx4, Grina, Grpel1, Gstt1, Gtf2h5, Gulo, Gzma, H3f3b, Hal, Hao2, Hba-a2, Hbb-b1, Hdc, Hgd, Hmgn1, Hprt1 (PMID 19483382)
- Hps5, Hsdl2, Htra1, Igf1, Igfals, Igfbp2, Impa1, Inhbe, Isyna1, Itih4, Jak1, Kdelr2, Kdr, Krt8, Lcat, Lcmt1, Lipc, Lox, Lrp3, Man2b1, Map2k2, Masp2, Me1, Mmut, Mro, Mrpl2, Mrpl9, Myadm, Mycbp2, Myo1d, Naa38, Nap1l1, Nat8, Ndrg2, Ndufs5, Ndufv3, Neu2, Nfx1, Nipal2, Nit1, Nme2, Nr1i3, Nr3c1, Oaf, Obp3, Ogdh, Olr59, Ostc, Otc, Pabpc4, Paics, Pccb, Pcsk6, Pctp, Pc, Pdcl3, Pdia3, Pdia6, Pex19, Pgam1, Pgrmc1, Phyh, Pigp, Pklr, Plbd1, Plg, Pls3, Pon2, Ppdpf, Prdx2, Prdx6, Proc, Prpsap1, Psma6, Psmb1, Psmb3, Psmc1, Psmc3, Psmc5, Psmd1, Psmd4, Ptms, Ptprf, Pttg1ip, Pygl, Pzp2, Rab5if, Rida, Rnase4, Rnf103, Rnps1, Rpl11, Rpl13, Rpl15, Rpl17, Rpl23, Rpl3, Rpl32, Rpl4, Rpn2, Rps14, Rps18, Rps19, Rps20, Rps3a, Rps6, Rps8, Rras2, RT1-S3, S1pr1, Sbspon, Sdc2, Sdhc, Sdhd, Serinc3, Serpina1, Serpina10, Serpina4, Serpinf2, Sfxn1, Shmt2, Slc22a1, Slc23a1, Slc25a13, Slc25a3, Slc27a2, Slc39a8, Slc46a1, Slc66a2, Slc6a6, Slco1a1, Sppl2a, Srm, Srprb, Ssx2ip, St3gal6, St6gal1, Suclg1, Surf4, Synj2bp, Tgfbi, Thnsl2, Timm21, Tkfc, Tmbim1, Tmbim6, Tmco1, Tmed2, Tmed7, Tmem123 (PMID 19483382)
- Tmem97, Txn1, Txnl1, Uba52, Ube2n, Ufd1, Ugt1a1, Uqcr11, Vnn1, Wdr26, Ywhag, Zdhhc23, Zwint (PMID 19483382)
- Elovl6, Hmgcs2, Nceh1, Plin2, Scd (PMID 27665778)
- Cyp4a1, Decr1, Etfdh, Hsd17b4 (PMID 18246545)
- Hspb1, Kap, Pbx2, Ube2o (PMID 12851107)
- Abcb6, Cpt1a (PMID 15033592)
- Eci1 (PMID 12011481)
- Hsp90aa1 (PMID 21318169)

The compound results in increased expression of mRNA:
- Abcd3, Acaa1a, Acadl, Acot4, Acsl1, Acsm2, Adh1c, Aldh1a1, Angptl4, Apba3, Ccnd3, Cd36, Ces2c, Chkb, Cox8a, Crat, Crot, Cyp2a2, Cyp2j4, Cyp4a8, Dbi, Decr1, Dennd4b, Ech1, Eci1, Ercc4, Fabp3, Fads1, Fads2, Gde1, Gpd1, Gstt3, Hacl1, Hadha, Hadhb, Hagh, Herpud1, Hes6, Hibch, Hmgcs2, Insig1, Lpcat3, Lpl, Me1, Mgll, Nupr1, Pdk4, Plin2, Pomp, Por, Rab5c, Scd, Skap2, Slc25a14, Slc25a20, Slc34a2, Slc4a2, Sult2a6, Tmem14c, Tomm20, Txnip, Ubd, Ugt1a1, Ugt1a5, Ugt1a7c, Yeats4 (PMID 12851107)
- Acot3, Acot7, Acsl3, Adam22, Aig1, Aqp7, Cacna2d3, Ccdc34, Ccnf, Cep128, Chrna2, Creb3l3, Fbp2, Gk, Gmnn, Hdc, Hilpda, Hsdl2, Krt23, Krtap1-5, Map3k13, Mki67, Mttp, Nim1k, Nr1i3, Pbk, Plin5, Prrg4, Rab30, Rbp2, Rgs16, Rhof, Slc25a30, Slc27a2, Spmip11, Tmem120a, Top2a, Ucp2, Urad, Usp4, Vwa8 (PMID 32741897)
- Aldoa, Cct3, Dnaja1, Hsp90ab1, Hspb1, Hspd1, Hspe1, Map1lc3b, Psma4, Psma5, Psma6, Psma7, Psmb1, Psmb3, Psmb4, Psmb5, Psmb6, Psmc4, Psmc5, Psmd1, Psmd4, Tph1, Ube2i, Vegfb (PMID 21318169)
- Acaa1b, Acadm, Acox1, Alas1, Cpt2, Cyp2a1, Cyp2b1, Cyp2b2, Cyp3a23-3a1, Cyp4a2, Cyp4a3, Ehhadh, Ephx2, Hspa1a, Lipe, Ptgir, Sod3, Sult1a1, UGT1A6 (PMID 11328961)
- Acads, Acadvl, Acsl4, CYP2C37, Cyp3a2, Cyp4a1, Hadh, Tpi1 (PMID 18670166)
- Acaa2, Ahr, Akr7a3, Ces2, Cpt1b, Stmn1 (PMID 12011481)
- Acot1, Acot2, Cyp4a3, Etfdh, Hsd17b4, Pex11a (PMID 18246545)
- Aldh1a7, Cyp17a1, Fau, Hsd17b3, Nqo1, Plk1 (PMID 15033592)
- Colq, Decr2, Ppcs, Qpct, Slc22a5, Vnn1 (PMID 27665778)
- Dgat1, Fabp7, Mlycd, Pck1, Rxrg, Scd (PMID 33983380)
- A2m, Gsta2, Gstt1, Hmgcs1, Tf (PMID 12883083)
- Aqp3, Cap2, Grin2c, Ppp1r14c (PMID 22008526)
- Cyp1a1, Cyp4a1, Fabp1, Gpam (PMID 19224547)
- Fgb, Igfbp1, Mug1, Spin2b (PMID 17522070)
- mt-Co1, mt-Nd1, Slc25a5 (PMID 8554334)
- Abca1, Nr1h3 (PMID 14690017)
- Cat, Uox (PMID 1280124)
- Cyp2e1, Cyp4a1 (PMID 10476907)
- Egr1, Enpp2 (PMID 15585944)
- Cpt1a (PMID 11171094)
- Cyp2b15 (PMID 19850644)
- Cyp8b1 (PMID 10393316)
- Lepr (PMID 22008536)
- Ppara (PMID 11701232)
- Pparg (PMID 12699904)
- Ugt2b (PMID 20607812)

The compound results in decreased expression of mRNA:
- Abat, Abca8, Abcg5, Ahsg, Akap8, Aldh1l1, Aox3, Apcs, Apoa5, Apoc3, Ass1, Bhmt, C1RA, Ces1c, Cfh, Cfi, Csrp1, Cyb5a, Cyb5r3, Cyp2c22, Cyp2c7, Dgat2, Erc1, Errfi1, F5, Fetub, Fgl1, Fn1, G6pc1, Gc, Gulo, Hal, Hao2, Hba-a2, Hp, Hsd11b1, Hyal1, Id1, Ift172, Igf1, Ikzf1, Mapk1, Mtpn, Papss2, Parp2, Pds5a, Plg, Pon3, Prodh1, Rgn, RNU1A1, Saa4, Serpina1, Sh3bgrl, Slc28a2, Slc37a4, Sult2a1, Tsc22d1, Tub, Ube2j1, Vtn, Wdr83 (PMID 12851107)
- Acly, Apex1, Ccng1, Fasn, Gpx1, Icam1, Krt18, Krt8, Lipc, Odc1, Pklr, Slco1b2, Srebf1, Thrsp, Txn1 (PMID 17522070)
- Abcc2, Apoa1, Apoa4, Apoc1, Cyp1a2, Cyp2b3, Cyp4f1, Cyp4f6, Gstm1, Gstm2, Lcat, Pck1 (PMID 11328961)
- Calr, Canx, Erp29, Fkbp4, Hsp90b1, Hspa5, Pdia6, Ppib, Prkab1, Sult1a1 (PMID 21318169)
- Cyp11a1, Cyp11b2, Cyp17a1, Dhcr7, Inha, Insl3, Nr0b1, Scarb1, Star (PMID 33983380)
- Acadsb, Acsl5, Acsl6, Cyp2c12, Cyp2c13, CYP2C2, Cyp4a8 (PMID 18670166)
- Ccnd1, Egr1, Inhbe, Pdia4, Pon1, Ppara, Tnfrsf1a (PMID 15033592)
- Ccna2, Ccnb1, Cdkn3, Gadd45a, Gadd45b, Gadd45g (PMID 22008536)
- Dnmt1, Mbd1, Mir122, Mir125a, Mir155, Mir199a2 (PMID 28495587)
- ABCB1, Cyp7a1, Gstp1, Pcna, Slc2a5 (PMID 19224547)
- Insig2, Ldlr, Srebf2 (PMID 17126302)
- Ar, Esr1 (PMID 22467018)
- Bax, Rplp0 (PMID 12883083)
- Mt1a, Ttr (PMID 1280124)
- Tf, Tfrc (PMID 11969379)
- Aldh3a1 (PMID 12604186)
- App (PMID 15093671)
- Cited2 (PMID 18246545)
- Dact2 (PMID 27665778)
- Gsta2 (PMID 10476907)
- Gstp1 (PMID 7585603)
- Hmgcr (PMID 12518023)
- Nr1i2 (PMID 20607812)
- Pole2 (PMID 15585944)

The compound results in increased expression of protein:
- Acaa1b, Acaa2, Acadl, Acads, Acat1, Acot1, Acot2, Acsl1, Actb, Akr7a2, Alb, Aldh5a1, Amacr, Atp5f1b, Atp5f1c, Bckdha, Blvrb, Cat, Ces1e, Cesl1, Cpt2, Ddah1, Dld, Dlst, Ech1, Echs1, Ephx2, Etfa, Etfdh, Fbp1, Gpd1, Hadh, Hibadh, Hmgcs2, Hsdl2, Hsp90ab1, Hspa9, Idh1, Idh3a, Immt, Lactb2, Ldha, Me1, Mgll, Ndufs3, Ndufs8, Ndufv1, Ndufv2, Pccb, Pcyt2, Phb1, Pnp, Pon1, Prdx2, Prdx3, Psmb7, Psmc4, Qdpr, Qprt, Serpina3c, Serpina3n, Sucla2, Suclg2, Tsnax, Tufm, Uqcrc1, Vim, Yars1 (PMID 16470657)
- Acadm, Atp1a1, Ppara (PMID 15018640)
- Acox1, Cyp2e1, Cyp4a1 (PMID 10476907)
- Fads3, Fasn (PMID 6821269)
- Gsta4, Nfe2l2 (PMID 20180811)
- Ugt1a1, UGT1A6 (PMID 17967931)
- Abca1 (PMID 21554872)
- Aco2 (PMID 11969379)
- Crat (PMID 1914008)
- Dbi (PMID 8499488)
- Decr1 (PMID 7852859)
- Fabp1 (PMID 16924418)
- Nos2 (PMID 21098870)
- Nr1i2 (PMID 15826607)
- Pcna (PMID 12851107)
- Por (PMID 18670166)
- Pparg (PMID 12604186)

The compound results in decreased expression of protein:
- Acly, Akr1c14, Aldh1l1, Arg1, Ass1, Dars1, Ddx3x, Dpys, Fah, Gclm, Gsta4, Gstm1, Mdh1, Mpst, Myl12b, P4hb, Pklr, Pnpo, Pygl, Rgn, Sult1e1, Ugp2 (PMID 16470657)
- A1bg, Acsl1, Atp2a2, Atp5pd, Atp5po, Bdh1, Coq3, Cpt2, Etfdh, Hadha, Hadhb, Slc25a4 (PMID 20118634)
- Asgr1, Dpp4, Egfr (PMID 2404574)
- Fasn, Pgd (PMID 8240402)
- Apoc3 (PMID 8847480)
- Cyp1a2 (PMID 17967931)
- Dnmt1 (PMID 28495587)
- Fads2 (PMID 6821269)
- Gjb1 (PMID 8597128)
- Myc (PMID 12604186)
- Srebf2 (PMID 17126302)

The compound results in increased activity of protein:
- Fads1, Fads2, Por, Scd (PMID 7606338)
- Cs, Fh, Ogdh (PMID 8468521)
- Acox1, Cat (PMID 15200495)
- Aco1 (PMID 11969379)
- Crat (PMID 3625448)
- Nfkb1 (PMID 10200566)
- Pgs1 (PMID 14594999)
- Ppara (PMID 11022051)

The compound results in decreased activity of protein:
- Cat, Ephx1 (PMID 10528994)
- Dao, Uox (PMID 3625448)
- Casp3 (PMID 10200566)
- Cp (PMID 11969379)
- Hmgcr (PMID 1327145)
- Xdh (PMID 8373410)

The compound results in decreased phosphorylation of protein:
- Eif4ebp1, Mtor (PMID 16616211)
- Mapk1, Mapk3 (PMID 12604186)

The compound results in decreased susceptibility to protein:
- Agt (PMID 18300857)

The compound results in decreased susceptibility to protein modified form:
- Agt (PMID 21098870)

The compound affects the expression of protein:
- Gjb1 (PMID 8968061)

The compound affects the localization of protein:
- Ppara (PMID 14594999)

The compound results in increased activity of protein mutant form:
- Ppara (PMID 18079279)

The compound affects the phosphorylation of protein:
- Rps6kb1 (PMID 16616211)

Interactions in context:
- Ketoconazole inhibits the reaction [the compound results in increased expression of ABCA1 mRNA] (PMID 14690017)
- the compound inhibits the reaction [Sodium Fluoride results in decreased activity of ACHE protein] (PMID 31710167)
- Iron deficiency promotes the reaction [the compound results in increased expression of ACO2 protein] (PMID 11969379)
- Dietary Fats affects the reaction [the compound results in increased activity of ACOX1 protein] (PMID 15200495)
- ALB protein affects the abundance of the compound (PMID 18670166)
- PPARG protein promotes the reaction [the compound results in decreased expression of ALDH3A1 mRNA] (PMID 12604186)
- Nitric Oxide deficiency inhibits the reaction [the compound results in increased expression of ATP1A1 protein] (PMID 15018640)
- the compound inhibits the reaction [TGFB1 protein results in increased activity of CASP3 protein] (PMID 10200566)
- Cycloheximide inhibits the reaction [the compound results in increased expression of CAT protein] (PMID 6845354)
- Dietary Fats promotes the reaction [the compound results in increased activity of CAT protein] (PMID 15200495)
- Selenium affects the reaction [the compound results in increased activity of CAT protein] (PMID 8250967)
- PPARA promotes the reaction [the compound results in increased expression of CPT1A mRNA] (PMID 11171094)
- Nicardipine results in decreased activity of [the compound results in increased expression of CRAT protein] (PMID 1914008)
- the compound inhibits the reaction [Niacinamide results in increased expression of CYBA mRNA] (PMID 23422569)
- the compound promotes the reaction [CYP2B1 protein results in increased oxidation of Thiotepa] (PMID 2105156)
- [Diethylnitrosamine co-treated with the compound] results in increased expression of CYP2B1 protein (PMID 10550479)
- [Diethylnitrosamine co-treated with the compound] results in increased expression of CYP2B2 protein (PMID 10550479)
- the compound promotes the reaction [Pregnenolone Carbonitrile results in increased expression of CYP3A23-3A1 protein] (PMID 15826607)
- the compound inhibits the reaction [H2AZ1 protein binds to CYP4A1 gene] (PMID 28495587)
- [Diethylnitrosamine co-treated with the compound] results in increased expression of CYP4A1 protein (PMID 10550479)
- the compound inhibits the reaction [Desoxycorticosterone results in increased expression of EDN1 protein] (PMID 16054168)
- [the compound results in decreased expression of ESR1 mRNA] which results in decreased expression of LIFR mRNA (PMID 22467018)
- the compound results in increased stability of and results in increased expression of FABP1 mRNA (PMID 21102658)
- [Diethylnitrosamine co-treated with the compound] results in increased expression of GJB1 protein (PMID 10550479)
- GSTM1 affects the susceptibility to the compound (PMID 16800819)
- [the compound co-treated with PPARA protein] inhibits the reaction [JUN protein results in increased expression of GSTP1 mRNA] (PMID 7585603)
- [the compound co-treated with PPARA protein] results in decreased expression of GSTP1 mRNA (PMID 7585603)
- [the compound co-treated with Diethylhexyl Phthalate] results in decreased expression of HMGCR mRNA (PMID 9207284)
- Mevalonic Acid inhibits the reaction [the compound results in decreased expression of HMGCR mRNA] (PMID 12518023)
- the compound inhibits the reaction [Iron deficiency results in increased activity of IREB2 protein] (PMID 11969379)
- JUN protein inhibits the reaction [the compound results in increased activity of PPARA protein] (PMID 7585603)
- [the compound co-treated with Diethylhexyl Phthalate] results in increased expression of LDLR mRNA (PMID 9207284)
- [Alitretinoin co-treated with the compound] results in increased expression of LEP protein (PMID 9751766)
- the compound inhibits the reaction [Estradiol results in increased activity of NQO1 protein] (PMID 15212807)
- Ketoconazole inhibits the reaction [the compound results in increased expression of NR1H3 mRNA] (PMID 14690017)
- Dactinomycin inhibits the reaction [the compound results in increased expression of NR1I2 protein] (PMID 15826607)
- bisindolylmaleimide I inhibits the reaction [the compound results in increased expression of PPARA mRNA] (PMID 11701232)
- calphostin C inhibits the reaction [the compound results in increased expression of PPARA mRNA] (PMID 11701232)
- the compound binds to and results in increased activity of PPARA protein (PMID 18300857, 18704104, 19804847)
- [the compound binds to and results in increased activity of PPARA protein] which results in increased abundance of Nitric Oxide (PMID 16054168)
- the compound promotes the reaction [PPARA results in increased expression of SCP2 mRNA] (PMID 12890579)
- [the compound results in increased activity of PPARA protein] which results in increased expression of SLC16A1 mRNA (PMID 18375207)
- Ketoconazole inhibits the reaction [the compound results in increased expression of PPARA mRNA] (PMID 14690017)
- Nitric Oxide deficiency inhibits the reaction [the compound results in increased expression of PPARA protein] (PMID 15018640)
- PPARG protein affects the susceptibility to the compound (PMID 12604186)
- PPARG results in increased susceptibility to the compound (PMID 12699904)
- the compound inhibits the reaction [[Ethanol co-treated with Fish Oils] results in increased expression of PTGS2 protein] (PMID 15016835)
- the compound inhibits the reaction [Dietary Fats results in increased expression of SLC9A3 protein] (PMID 16339392)
- the compound inhibits the reaction [Iron deficiency results in increased expression of TFRC mRNA] (PMID 11969379)
- TGFB1 protein promotes the reaction [the compound results in increased abundance of Peroxides] (PMID 9806150)
- the compound inhibits the reaction [[Ethanol co-treated with Fish Oils] results in increased expression of TNF protein] (PMID 15016835)
- the compound inhibits the reaction [Thyroxine results in decreased expression of TSHB protein] (PMID 18219302)
- [the compound co-treated with Thyroxine] results in increased activity of UGT1A9 protein (PMID 18219302)
- UGT2B1 protein results in increased glucuronidation of the compound (PMID 8302279)

Effects on cell and tissue processes:
- the compound results in increased apoptotic DNA fragmentation, in Hepatocytes, Cell Line, Tumor (PMID 16465232)
- the compound results in increased apoptotic process (PMID 9674879)
- the compound results in increased apoptotic process, in Hepatocytes, Cell Line, Tumor (PMID 12518023, 16465232)
- the compound affects bile acid metabolic process, in Liver (PMID 28495587)
- the compound results in decreased cell cycle, in Hepatocytes, Cell Line, Tumor (PMID 12699904)
- the compound inhibits the reaction [Sodium Fluoride results in increased cell population proliferation], in Cerebral Cortex, Astrocytes (PMID 31710167)
- the compound results in decreased cell population proliferation, in Hepatocytes, Cell Line, Tumor (PMID 12699904)
- the compound results in increased cell population proliferation, in Hepatocytes (PMID 28495587)
- Okadaic Acid inhibits the reaction [the compound results in decreased cell population proliferation], in Hepatocytes, Cell Line, Tumor (PMID 12699904)
- PPARG mutant form inhibits the reaction [the compound results in decreased cell population proliferation], in Hepatocytes, Cell Line, Tumor (PMID 12699904)
- the compound results in decreased cholesterol biosynthetic process, in Serum (PMID 28495587)
- the compound inhibits the reaction [Sodium Fluoride affects exploration behavior] (PMID 31710167)
- the compound results in increased glomerular filtration, in Kidney (PMID 9453308)
- the compound results in increased gluconeogenesis, in Kidney (PMID 633072)
- the compound inhibits the reaction [[Sodium Fluoride affects glutathione biosynthetic process] which results in decreased abundance of Glutathione], in Brain (PMID 31710167)
- the compound inhibits the reaction [[Sodium Fluoride affects hydrogen peroxide biosynthetic process] which results in increased abundance of Hydrogen Peroxide], in Brain (PMID 31710167)
- [the compound affects tricarboxylic acid cycle] which results in increased isocitrate dehydrogenase (NAD+) activity, in Liver (PMID 8468521)
- the compound results in increased isocitrate dehydrogenase (NAD+) activity, in Liver (PMID 8468521)
- [the compound co-treated with Sodium Fluoride] affects L-ascorbic acid metabolic process, in Brain (PMID 31710167)
- [[the compound co-treated with Sodium Fluoride] affects L-ascorbic acid metabolic process] which results in increased abundance of Ascorbic Acid, in Brain (PMID 31710167)
- the compound inhibits the reaction [Norepinephrine results in increased lipid catabolic process], in Adipose Tissue (PMID 1019147)
- the compound inhibits the reaction [Norepinephrine results in increased lipid catabolic process], in Adipocytes (PMID 162783)
- the compound inhibits the reaction [[Norepinephrine results in increased lipid catabolic process] which results in increased abundance of Cyclic AMP], in Adipocytes (PMID 162783)
- the compound inhibits the reaction [POMC results in increased lipid catabolic process], in Adipocytes (PMID 162783)
- the compound inhibits the reaction [[Procaine inhibits the reaction [Norepinephrine results in increased lipid catabolic process]] which results in increased abundance of Cyclic AMP], in Adipocytes (PMID 162783)
- the compound inhibits the reaction [[Sodium Fluoride affects lipid catabolic process] which results in increased abundance of Malondialdehyde], in Brain (PMID 31710167)
- the compound results in decreased lipid catabolic process, in Adipose Tissue (PMID 1019147)
- [the compound affects tricarboxylic acid cycle] which results in increased malate dehydrogenase activity, in Liver (PMID 8468521)
- the compound results in increased malate dehydrogenase activity, in Liver (PMID 8468521)
- the compound results in decreased membrane lipid catabolic process, in Liver (PMID 17292345)
- the compound inhibits the reaction [Sodium Fluoride results in increased microglial cell proliferation], in Cerebral Cortex, Microglia (PMID 31710167)
- the compound inhibits the reaction [[Sodium Fluoride affects nitric oxide metabolic process] which results in increased abundance of Nitric Oxide], in Brain (PMID 31710167)
- the compound inhibits the reaction [Sodium Fluoride results in increased protein oxidation], in Brain (PMID 31710167)
- the compound affects regulation of blood pressure, in Kidney (PMID 9453308)
- the compound inhibits the reaction [Sodium Chloride, Dietary results in increased regulation of blood pressure], in Cardiovascular System (PMID 20981147)
- the compound results in increased regulation of organ growth, in Kidney (PMID 633072)
- the compound affects renal sodium excretion, in Kidney (PMID 9453308)
- [the compound co-treated with Sodium Fluoride] results in increased superoxide dismutase activity, in Brain (PMID 31710167)
- the compound results in decreased taurine biosynthetic process, in Liver (PMID 28495587)
- the compound affects tricarboxylic acid cycle, in Liver (PMID 8468521)
- [the compound affects tricarboxylic acid cycle] which results in increased activity of CS protein, in Liver (PMID 8468521)
- [the compound affects tricarboxylic acid cycle] which results in increased activity of FH protein, in Liver (PMID 8468521)
- [the compound affects tricarboxylic acid cycle] which results in increased activity of OGDH protein, in Liver (PMID 8468521)
- the compound inhibits the reaction [Niacinamide inhibits the reaction [Acetylcholine affects vasodilation]], in Aorta (PMID 23422569)
- the compound results in increased xenobiotic catabolic process, in Liver, Microsomes (PMID 9817083, 9929512)
- [the compound results in increased xenobiotic catabolic process] which results in increased metabolism of benzyloxyresorufin, in Liver, Microsomes (PMID 9929512)
- [the compound results in increased xenobiotic catabolic process] which results in increased metabolism of nonylphenol, in Liver, Microsomes (PMID 9817083)

Compound: Clofibrate (MeSH D002994)
